A biosynthetic gene cluster
Organism: Aspergillus carbonarius (NCBI taxon 40993)
Biosynthetic class: NRPS, Type I; PKS
Locus: MG701890.1, positions 1-21508
Annotation: completeness unknown, quality questionable.

Genes, in cluster order
- AUS29481.1 (498 aa, - strand): halogenase. predicted role: biosynthetic, additional; domains Trp_halogenase
- AUS29482.1 (247 aa, - strand): bZIP transcription factor
- AUS29483.1 (516 aa, + strand): cytochrome P450 monooxygenase. predicted role: biosynthetic, additional; domains p450
- AUS29484.1 (1875 aa, + strand): non-ribosomal peptide synthetase. predicted role: biosynthetic; domain order AMP-binding - PCP - Condensation_DCL - AMP-binding
- AUS29485.1 (2541 aa, + strand): polyketide synthase. predicted role: biosynthetic; domain order PKS_KS(Iterative-KS) - PKS_AT - PKS_DH - cMT - PKS_ER - PKS_KR - PKS_PP

References: PMID 29324288

This cluster makes ochratoxin A (MIBiG BGC0002605).

Compounds
- ochratoxin A: SMILES C[C@@H]1CC2=C(C=C(C(=C2C(=O)O1)O)C(=O)N[C@@H](CC3=CC=CC=C3)C(=O)O)Cl; database ids npatlas:NPA016066